# Rezafungin
KEGG drug group DG02946

Members
D11197  Rezafungin (USAN/INN)
D11198  Rezafungin acetate (USAN)  <US>
